sspK
Bacillus subtilis 168, DBTBS 4.1

Genes
Genes Synonyms Direction Genome position Function COG ID
sspK
- 928112..928264

 

Operon evidence: upstream and downstream genes are transcribed in the opposite direction
Reference: Cabrera-Hernandez & Setlow P (2000)

Promoters

Binding factor Regulation Location Absolute position Binding seq.(cis-element) Experimental evidence
SigG Promoter -41:+6 928312..928358 TAACGCTTTATTACGTGGTGTTCTCCATATACTAACCTTACGTCTTC Cabrera-Hernandez A & Setlow P (2000): PE

Terminator

Terminator sequence Absolute position Position from stop codon Free energy [kcal/mol] Downstream of
AAGAACAGCTGCATACACTGCAGCTGTTTTTTACCCTTTAT
     >>>>>>>>     <<<<<<<<
928084..928104
8..28
-15.2
sspK
